Organism: Listeria monocytogenes serotype 4b (strain F2365)

Sub-pathway: XMP from xanthine
Step 1 of 1: Xanthine phosphoribosyltransferase, gene xpt (LMOf2365_1914), UniProt Q71YD1, EC 2.4.2.22
  XMP + diphosphate = xanthine + 5-phospho-alpha-D-ribose 1-diphosphate [RHEA:10800]
  Location: Cytoplasm
  Function: Converts the preformed base xanthine, a product of nucleic acid breakdown, to xanthosine 5'-monophosphate (XMP), so it can be reused for RNA or DNA synthesis.
  Evidence for the pathway: by sequence model

Pathway: XMP biosynthesis via salvage pathway (purine metabolism) in Listeria monocytogenes serotype 4b (strain F2365).
